One subsystem of iECDH1ME8569_1439, a genome-scale metabolic model of Escherichia coli DH1: 1 reaction and 1 gene.
The model file names no subsystems; reactions are grouped by the subsystem or pathway that their identifiers have in BiGG, VMH, KEGG or MetaCyc, so a group may be only a fragment of its pathway.

- Hydrogen cyanide + Thiosulfate -> H+ + Sulfite + Thiocyanate in the cytosol. Cyanide sulfurtransferase (EC 2.8.1.1), encoded by glpE [ECDH1ME8569_3303].

Subsystem: Sulfite metabolism